maresin biosynthesis
Source: HumanCyc, through Pathway Commons. Organism: Homo sapiens.
Pathway Commons derived these pairs by rule from the database's reactions. Any PMIDs belong to those reactions, and may not test the pair.

Relations between its molecules:
calcium(2+) affects ALOX12 [PMID 12958179, 25036362, 32324389].
ALOX12 catalyses a step that precedes the step catalysed by ALOX15 [PMID 12590139, 25036362, 32324389, 34029049].
ALOX15 catalyses a step that precedes the step catalysed by EPHX3 [PMID 25036362, 32324389].
(4Z,7Z,10Z,13Z,16Z,19Z)-docosahexaenoate is consumed under control of ALOX12 [PMID 17476353, 19103881, 25036362, 27791009, 32324389, 34029049].
14(S)-HPDHE(1-) is consumed under control of ALOX15 [PMID 32324389].
(4Z,7Z,10Z,13Z,16Z,19Z)-docosahexaenoate is used to produce 14(S)-HPDHE(1-).
ALOX12 controls production of 14(S)-HPDHE(1-) [PMID 25036362, 32324389].
EPHX3 controls production of (13R,14S)-dihydroxy-(4Z,7Z,9E,11E,16Z,19Z)-docosahexaenoate [PMID 25036362].

Genes (3): ALOX12, ALOX15, EPHX3
Small molecules (4): (13R,14S)-dihydroxy-(4Z,7Z,9E,11E,16Z,19Z)-docosahexaenoate; (4Z,7Z,10Z,13Z,16Z,19Z)-docosahexaenoate; 14(S)-HPDHE(1-); calcium(2+)